Tetracycline
Sus scrofa, Comparative Toxicogenomics Database, MeSH D013752

Interactions in context:
- SLCO1A2 protein results in increased uptake of Tetracycline (PMID 31287969)
- Tetracycline inhibits the reaction [SLCO1A2 protein results in increased uptake of estrone sulfate] (PMID 31287969)
- Tetracycline inhibits the reaction [SLCO1A2 protein results in increased uptake of Taurocholic Acid] (PMID 31287969)
